Ift52 (MGI:MGI:2387217)
GO-CAM causal activity model. Organism: Mus musculus.

Annotated activities:
- Ift52 acts causally upstream of or within non-motile cilium assembly (occurs in keratinocyte) [mutant phenotype: PMID 21703454]
- Ift52 acts causally upstream of or within regulation of protein processing (input Gli3) [mutant phenotype: PMID 15930098]
- Ift52 acts causally upstream of or within neural tube formation (results in formation of anatomical entity neural tube) [mutant phenotype: PMID 15930098]
- Ift52 acts causally upstream of or within embryonic digit morphogenesis [mutant phenotype: PMID 15930098]
- Ift52 acts causally upstream of or within negative regulation of epithelial cell proliferation [mutant phenotype: PMID 21703454]
- Ift52 acts causally upstream of or within dorsal/ventral pattern formation (occurs in future spinal cord) [mutant phenotype: PMID 15930098]
- Ift52 acts causally upstream of or within heart looping [mutant phenotype: PMID 15930098]
- Ift52 acts causally upstream of or within determination of left/right symmetry [mutant phenotype: PMID 15930098]
- Ift52 acts causally upstream of or within intraciliary transport [curator inference: PMID 19253336]
- Ift52 acts causally upstream of or within smoothened signaling pathway (occurs in limb) [mutant phenotype: PMID 15930098]
Other statements:
- Ift52 (located in centriole) [direct assay: PMID 24469809]
- Ift52 (located in centrosome) [direct assay: PMID 19253336]
- Ift52 (located in ciliary basal body) [sequence orthology: PMID 22922713]
- Ift52 (located in ciliary base) [direct assay: PMID 16775004]
- Ift52 (located in ciliary tip) [direct assay: PMID 16775004]
- Ift52 (located in cilium) [direct assay: PMID 19253336]
- Ift52 (located in dendrite terminus (part of retina horizontal cell; part of retina)) [direct assay: PMID 20368623]
- Ift52 (located in dendrite terminus (part of retina; part of retinal bipolar neuron)) [direct assay: PMID 20368623]
- Ift52 (located in photoreceptor connecting cilium (part of photoreceptor layer; part of photoreceptor cell)) [direct assay: PMID 20368623]
- Ift52 (part of intraciliary transport particle B (part of metanephros)) [direct assay: PMID 12821668]
- Ift52 (part of intraciliary transport particle B (part of retina)) [direct assay: PMID 12821668]
- Ift52 (part of intraciliary transport particle B (part of testis)) [direct assay: PMID 12821668]
- Ift52 (part of intraciliary transport particle B) [direct assay: PMID 19253336]